Quinidine
Homo sapiens, Comparative Toxicogenomics Database, MeSH D011802

Quinidine results in increased expression of mRNA:
- DEPP1, FABP1, NUPR1 (PMID 17567588)
- ASNS, INHBE (PMID 15342952)
- TMPRSS2 (PMID 32808185)

Quinidine results in decreased activity of protein:
- GSTM1, GSTP1 (PMID 11807801)
- CYP1A2 (PMID 15916432)
- CYP2D6 (PMID 12464242)
- KCNH2 (PMID 11741928)
- SLC47A1 (PMID 16928787)

Quinidine binds to protein:
- ADRA1A, ADRA1B, ADRA1D (PMID 9570190)
- ABCB1 (PMID 23976943)
- KCNH2 (PMID 18701618)

Quinidine results in decreased expression of mRNA:
- ACE2 (PMID 32808185)
- SLC2A3 (PMID 15342952)
- TAGLN (PMID 17567588)

Quinidine results in decreased expression of protein:
- ABCB1 (PMID 20196146)
- TNFRSF8 (PMID 12441127)

Quinidine results in increased expression of protein:
- CDKN1A (PMID 12243503)

Quinidine results in decreased activity of gene mutant form:
- CYP2D6 (PMID 11673748)

Quinidine affects the activity of protein:
- KCNH2 (PMID 22020101)

Quinidine affects the localization of protein mutant form:
- KCNH2 (PMID 11741928)

Interactions in context:
- ABCB1 protein affects the transport of Quinidine (PMID 15616150)
- ABCB1 protein results in increased transport of Quinidine (PMID 23976943, 26995013)
- methoxyfenozide inhibits the reaction [ABCB1 protein results in increased transport of Quinidine] (PMID 26995013)
- Quinidine inhibits the reaction [ABCB1 protein results in decreased susceptibility to Docetaxel] (PMID 20196146)
- Quinidine inhibits the reaction [ABCB1 protein results in decreased susceptibility to Paclitaxel] (PMID 20196146)
- tebufenozide inhibits the reaction [ABCB1 protein results in increased transport of Quinidine] (PMID 26995013)
- [Quinidine co-treated with Verapamil] inhibits the reaction [ADRA1A protein results in increased abundance of Inositol 1,4,5-Trisphosphate] (PMID 9570190)
- Quinidine inhibits the reaction [ADRA1A protein results in increased abundance of Inositol 1,4,5-Trisphosphate] (PMID 9570190)
- [Quinidine co-treated with Verapamil] inhibits the reaction [ADRA1B protein results in increased abundance of Inositol 1,4,5-Trisphosphate] (PMID 9570190)
- Quinidine inhibits the reaction [ADRA1B protein results in increased abundance of Inositol 1,4,5-Trisphosphate] (PMID 9570190)
- [Quinidine co-treated with Verapamil] inhibits the reaction [ADRA1D protein results in increased abundance of Inositol 1,4,5-Trisphosphate] (PMID 9570190)
- Quinidine inhibits the reaction [ADRA1D protein results in increased abundance of Inositol 1,4,5-Trisphosphate] (PMID 9570190)
- Quinidine inhibits the reaction [Tetrachlorodibenzodioxin results in increased activity of CYP1A1 protein] (PMID 18493746)
- Quinidine affects the reaction [CYP1A2 protein results in increased oxidation of 4-amino-2-phenoxymethanesulfonanilide] (PMID 19053182)
- Quinidine affects the reaction [CYP2C19 protein results in increased oxidation of 4-amino-2-phenoxymethanesulfonanilide] (PMID 19053182)
- CYP2D6 protein results in increased metabolism of Quinidine (PMID 17702393)
- Quinidine affects the reaction [CYP2D6 protein polymorphism affects the metabolism of dacomitinib] (PMID 34936353)
- Quinidine binds to and results in decreased activity of CYP2D6 protein (PMID 28887089)
- Quinidine inhibits the reaction [3-(2-(N,N-diethyl-N-methylammonium)ethyl)-7-methoxy-4-methylcoumarin results in increased metabolism of CYP2D6 protein] (PMID 20345925)
- Quinidine inhibits the reaction [CYP2D6 protein affects the metabolism of 1-(3-chlorophenyl)piperazine] (PMID 18238857)
- Quinidine inhibits the reaction [CYP2D6 protein results in increased chemical synthesis of Dextrorphan] (PMID 21915887)
- Quinidine inhibits the reaction [CYP2D6 protein results in increased hydrolysis of bufuralol] (PMID 11377097)
- Quinidine inhibits the reaction [[CYP2D6 protein results in increased metabolism of 7-methoxy-4-(aminomethyl)coumarin] which results in increased chemical synthesis of Coumarins] (PMID 23850985)
- Quinidine inhibits the reaction [CYP2D6 protein results in increased metabolism of Atomoxetine Hydrochloride] (PMID 34431675)
- Quinidine inhibits the reaction [CYP2D6 protein results in increased metabolism of auriculasin] (PMID 31515991)
- Quinidine inhibits the reaction [CYP2D6 protein results in increased metabolism of bufuralol] (PMID 12569440)
- Quinidine inhibits the reaction [CYP2D6 protein results in increased metabolism of Dextromethorphan] (PMID 16595712, 21915887, 23850985)
- Quinidine inhibits the reaction [CYP2D6 protein results in increased metabolism of tegaserod] (PMID 11560869)
- Quinidine inhibits the reaction [CYP2D6 protein results in increased metabolism of YM 758] (PMID 19230594)
- Quinidine inhibits the reaction [notopterol results in decreased activity of CYP2D6 protein] (PMID 32198085)
- [Quinidine results in decreased activity of CYP2D6 protein] which affects the susceptibility to Oxycodone (PMID 20590588)
- [Quinidine results in decreased activity of CYP2D6 protein] which results in decreased chemical synthesis of 16-O-demethylaconitine (PMID 21277363)
- [Quinidine results in decreased activity of CYP2D6 protein] which results in decreased chemical synthesis of 4-hydroxy-N-desmethyltamoxifen (PMID 14652237)
- [Quinidine results in decreased activity of CYP2D6 protein] which results in decreased chemical synthesis of Aconitine metabolite (PMID 21277363)
- [Quinidine results in decreased activity of CYP2D6 protein] which results in decreased hydroxylation of N-desmethyltamoxifen (PMID 14652237)
- [Quinidine results in decreased activity of CYP2D6 protein] which results in decreased metabolism of Dextromethorphan (PMID 26599973)
- CYP3A4 protein affects the metabolism of Quinidine (PMID 15784650, 2271712)
- Quinidine inhibits the reaction [CYP3A4 protein results in increased metabolism of YM 758] (PMID 19230594)
- Quinidine inhibits the reaction [CYP3A4 protein results in increased oxidation of 7-benzyloxy-4-trifluoromethylcoumarin] (PMID 19299527)
- Quinidine inhibits the reaction [GSTP1 protein affects the metabolism of and results in decreased activity of Ethacrynic Acid] (PMID 11807801)
- Quinidine inhibits the reaction [IGF1 protein results in increased activity of KCNH1 protein] (PMID 17520698)
- Acids inhibits the reaction [Quinidine results in decreased activity of KCNH2 protein] (PMID 15821840)
- KCNH2 gene mutant form results in decreased susceptibility to Quinidine (PMID 15673388)
- KCNH2 gene SNP affects the susceptibility to Quinidine (PMID 12695533)
- naringenin promotes the reaction [Quinidine results in decreased activity of KCNH2 protein] (PMID 18057881)
- Potassium inhibits the reaction [Quinidine results in decreased activity of KCNH2 protein] (PMID 16960444)
- Quinidine inhibits the reaction [KCNH2 protein results in increased transport of Thallium] (PMID 19583963, 21158687)
- Quinidine promotes the reaction [naringenin results in decreased activity of KCNH2 protein] (PMID 18057881)
- [Quinidine results in decreased activity of KCNH2 protein] which results in decreased import of Thallium (PMID 21362439)
- Quinidine inhibits the reaction [KCNK18 protein results in increased transport of Potassium] (PMID 12754259)
- Quinidine inhibits the reaction [SLC22A1 protein results in increased uptake of 1-Methyl-4-phenylpyridinium] (PMID 16141367)
- Quinidine inhibits the reaction [SLC22A1 protein results in increased uptake of Monocrotaline] (PMID 23831208)
- Quinidine inhibits the reaction [SLC22A1 protein results in increased uptake of Quercetin] (PMID 24947867)
- Quinidine inhibits the reaction [SLC22A1 protein results in increased uptake of retrorsine] (PMID 24799337)
- Quinidine inhibits the reaction [SLC22A2 protein results in increased uptake of 1-Methyl-4-phenylpyridinium] (PMID 16141367)
- Quinidine inhibits the reaction [SLC22A2 protein results in increased uptake of 4-(4-dimethylaminostyryl)-1-methylpyridinium] (PMID 21599003)
- Quinidine inhibits the reaction [SLC22A3 protein results in increased uptake of 1-Methyl-4-phenylpyridinium] (PMID 16141367)
- Quinidine inhibits the reaction [SLC47A1 protein results in increased uptake of 1-Methyl-4-phenylpyridinium] (PMID 22419765)
- Quinidine inhibits the reaction [SLC47A2 protein results in increased uptake of 1-Methyl-4-phenylpyridinium] (PMID 22419765)

Effects on cell and tissue processes:
- Quinidine results in increased apoptotic process, in Breast, Cell Line, Tumor (PMID 12243503)
- TP53 affects the reaction [Quinidine results in increased apoptotic process], in Breast, Cell Line, Tumor (PMID 12243503)
- Quinidine inhibits the reaction [CYP2D6 protein inhibits the reaction [[[perhexiline maleate results in increased abundance of Perhexiline] which affects ATP metabolic process] which results in decreased abundance of Adenosine Triphosphate]], in Hep G2 Cells (PMID 36083301)
- Quinidine results in decreased calcium-mediated signaling, in Papillary Muscles (PMID 94619)
- Quinidine results in decreased cardiac muscle cell contraction, in Induced Pluripotent Stem Cells, Myocytes, Cardiac (PMID 25538221)
- Quinidine results in decreased cardiac muscle contraction, in Papillary Muscles (PMID 94619)
- Quinidine results in decreased cell cycle, in HL-60 Cells (PMID 12441127)
- Quinidine results in decreased cell cycle, in Breast, Cell Line, Tumor (PMID 12243503)
- Quinidine inhibits the reaction [CYP2D6 protein inhibits the reaction [[perhexiline maleate results in increased abundance of Perhexiline] which results in increased cell death]], in Hep G2 Cells (PMID 36083301)
- Quinidine promotes the reaction [1-Methyl-4-phenylpyridinium results in increased cell death], in Nervous System, Cell Line, Tumor (PMID 20345925)
- Quinidine results in increased cell differentiation, in Breast, Cell Line, Tumor (PMID 12243503)
- Quinidine inhibits the reaction [CYP2D6 protein inhibits the reaction [[perhexiline maleate results in increased abundance of Perhexiline] which results in decreased cellular metabolic process]], in Hep G2 Cells (PMID 36083301)
- Quinidine results in decreased cellular metabolic process, in Hepatocytes, Cell Line, Transformed, Spheroids, Cellular (PMID 34762139)
- Quinidine results in increased negative regulation of cell population proliferation, in HEK293 Cells (PMID 29555536)
- Quinidine results in increased negative regulation of ion transmembrane transporter activity, in Astrocytes, Cells, Cultured (PMID 12485400)
- [Quinidine results in increased negative regulation of ion transmembrane transporter activity] which results in decreased uptake of 1-Methyl-4-phenylpyridinium, in Astrocytes, Cells, Cultured (PMID 12485400)
- Quinidine inhibits the reaction [KCNH2 protein mutant form results in increased negative regulation of membrane depolarization during cardiac muscle cell action potential], in Myocytes, Cardiac (PMID 29574456)
- Quinidine inhibits the reaction [[CYP2D6 protein results in increased oxidative demethylation] which results in decreased methylation of Dextromethorphan] (PMID 16595712)
- Quinidine affects polyamine metabolic process, in Microsomes, Liver (PMID 38346634)
- [Quinidine affects polyamine metabolic process] which results in decreased metabolism of N-(1,3-dimethylbutyl)-N'-phenyl-p-phenylenediamine quinone, in Microsomes, Liver (PMID 38346634)
- Quinidine affects quinone metabolic process, in Microsomes, Liver (PMID 38346634)
- [Quinidine affects quinone metabolic process] which results in decreased metabolism of N-(1,3-dimethylbutyl)-N'-phenyl-p-phenylenediamine quinone, in Microsomes, Liver (PMID 38346634)
- Quinidine results in decreased regulation of blood pressure, in Aorta (PMID 1279293)
- Quinidine results in decreased regulation of blood pressure, in Cardiovascular System (PMID 1672482, 1951002, 6128915)
- Quinidine affects regulation of cardiac muscle cell contraction, in Pluripotent Stem Cells, Myocytes, Cardiac (PMID 25237062)
- Quinidine affects regulation of cytosolic calcium ion concentration, in Myocytes, Cardiac, Stem Cells (PMID 28717111)
- Quinidine promotes the reaction [Timolol inhibits the reaction [Isoproterenol results in increased regulation of heart rate]], in Heart (PMID 1846331)
- Quinidine results in increased regulation of heart rate, in Heart (PMID 6128915)
- Quinidine results in increased vasodilation (PMID 1672482, 1951002)
- Quinidine affects xenobiotic metabolic process, in Microsomes, Liver (PMID 34875353)
- [Quinidine affects xenobiotic metabolic process] which results in decreased metabolism of Emodin, in Microsomes, Liver (PMID 34875353)
- Quinidine inhibits the reaction [[NADP co-treated with Glutathione] results in increased xenobiotic metabolic process], in Microsomes, Liver (PMID 27769111)
- Quinidine inhibits the reaction [[[NADP co-treated with Glutathione] results in increased xenobiotic metabolic process] which results in increased oxidation of and results in increased glutathionylation of saracatinib], in Microsomes, Liver (PMID 27769111)
- Quinidine results in decreased xenobiotic metabolic process, in Sf9 Cells (PMID 33253783)
- [Quinidine results in decreased xenobiotic metabolic process] which results in decreased metabolism of sudoxicam, in Sf9 Cells (PMID 33253783)
- [[Quinidine results in decreased xenobiotic metabolic process] which results in decreased metabolism of sudoxicam] which results in decreased chemical synthesis of Glyoxal, in Sf9 Cells (PMID 33253783)
